Text mining of the figure suggests these Homo sapiens genes: GPAM, KLF2, DGKE, CAT, NOX3, PLCB3, ATF2, PRKCE, PRKCZ

Caption: Gene networks showing signatures of pervasive positive selection in Han Chinese and/or Japanese populations according to signet analysis performed on whole genome distribution of nSL scores and aimed at testing for polygenic adaptation. On the left, genes belonging to the Glycerolipid metabolism, AGE‐RAGE signaling in diabetic complications, and FoxO signaling pathways pinpointed as candidate adaptive loci in the CHB population. On the right, genes belonging to the FoxO signaling, Glycolysis/Gluconeogenesis, and Glucagon signaling pathways pinpointed as candidate adaptive loci in the JPT population. In the center of the plot are reported the genes belonging to the FoxO signaling pathway that showed signatures of positive selection in both the considered populations. The size and color of the circles are proportional to the nSL peak value associated to each gene according to the displayed color‐scale
Paper: Genomic adaptations to cereal‐based diets contribute to mitigate metabolic risk in some human populations of East Asian ancestry. Arianna Landini, et al. Evol Appl. 2021 Feb;14(2):297-313. PMC7896717, F3
Pathway figure: Gene networks showing signatures of pervasive positive selection in Han Chinese and/or Japanese populations according to signet analysis performed on whole genome distribution of nSL scores and aimed at testing for polygenic adaptation
